IolR1 regulon
Bacillus licheniformis DSM 13, RegPrecise 3

Biological process: Inositol utilization
Regulator family: LacI
Regulator locus tag: BLi01180
Regulog: IolR1 - Bacillales
Regulator type: Transcription factor
Regulation mode: repressor
Size: 1 genes in 1 operons
Method: comparative genomics reconstruction; positions are relative to the first gene's start codon

Regulated operons:
- iolX. Sites: AGCAAGCGCTTGAC at -137 (score 4.6); AGCAAGCGCTTTCT at -59 (score 5); ATAAAGCGCTTTCA at -38 (score 4.6). Genes: iolX (BLi01181): Scyllo-inositol 2-dehydrogenase like (EC 1.1.1.-).
